Aurantinidin
KEGG compound C08575

Properties
  Formula: C15H11O6
  Exact mass: 287.0556
  Mol weight: 287.24

Classification
  Lipids > PK  Polyketides > PK12 Flavonoids > PK1201 Anthocyanidins

Cross-references
  CAS: 25041-66-1
  PubChem: 10768
  ChEBI: 2923
  LIPIDMAPS: LMPK12010424
  KNApSAcK: C00006613
  J-GLOBAL: J1.087.291J
